Galactose metabolism in Escherichia coli (strain K12)

Class: Carbohydrate metabolism

Member: UDP-glucose 4-epimerase, gene galE (b0759), UniProt P09147, EC 5.1.3.2
  UDP-alpha-D-glucose = UDP-alpha-D-galactose [RHEA:22168] PMID:14235524
  Cofactors: NAD(+)
  Regulation: Inhibited by UDP-phenol and NaBH3CN.
  Function: Involved in the metabolism of galactose. Catalyzes the conversion of UDP-galactose (UDP-Gal) to UDP-glucose (UDP-Glc) through a mechanism involving the transient reduction of NAD. It is only active on UDP-galactose and UDP-glucose.
Member: Galactokinase, gene galK (b0757), UniProt P0A6T3, EC 2.7.1.6
  alpha-D-galactose + ATP = alpha-D-galactose 1-phosphate + ADP + H(+) [RHEA:13553] PMID:12816414, PMID:14612558, PMID:200486
  Location: Cytoplasm
  Evidence for the pathway: by sequence model
Member: Galactose-1-phosphate uridylyltransferase, gene galT (b0758), UniProt P09148, EC 2.7.7.12
  alpha-D-galactose 1-phosphate + UDP-alpha-D-glucose = alpha-D-glucose 1-phosphate + UDP-alpha-D-galactose [RHEA:13989] PMID:10529216, PMID:10820011, PMID:321007
  Cofactors: Zn(2+)
Regulator: HTH-type transcriptional regulator GalR, gene galR (b2837), UniProt P03024
  Function: Repressor of the galactose operon. Binds galactose as an inducer.
